Organism: Homo sapiens

Regulation collected from pathway and interaction resources:
IL2 (Interleukin-2) acts on [this complex] [CellChatDB, CellPhoneDB, DLRP, HPMR; PMID 10662798, 11035066, 15265897, 8049354]

Intercellular roles and location: adhesion, cell adhesion, cell surface, extracellular, plasma membrane, plasma membrane transmembrane, receptor, transmembrane

Target: IL2RB+IL2RG
Identifier: complex of P14784_P31785